Organism: Homo sapiens

Complexes listed under this subunit:
[this subunit] x4 [PDB; PDB:5yev, PDB:5ygp, PDB:5ygs]

Subunit: TNFRSF25